# has catalytic activity
Organism: Homo sapiens
Source: Phosphatome, flag

Members (185):
1. ACP3, ACP4, ACP5, ACP6, ALPI, ALPL, ALPP, BPGM, BPNT1, BPNT2, CDC14A, CDC14B, CDC25A, CDC25B, CDC25C, CDKN3, CTDP1, CTDSP1, CTDSPL, DUSP1, DUSP10, DUSP11, DUSP14, DUSP15, DUSP18, DUSP2, DUSP22, DUSP26, DUSP3, DUSP4, DUSP5, DUSP6, DUSP7, DUSP9, ENOPH1, EPHX2, EYA1, EYA2, EYA3, FBP1, FBP2, FIG4, G6PC1, G6PC2, G6PC3, IMPA1, IMPA2, INPP1, INPP4A, INPP4B
2. INPP5A, INPP5B, INPP5D, INPP5E, INPP5F, INPP5J, INPP5K, INPPL1, LPIN1, LPIN2, LPIN3, MDP1, MINPP1, MTM1, MTMR1, MTMR14, MTMR2, MTMR3, MTMR4, MTMR6, MTMR7, NANP, NT5C, NT5C1A, NT5C2, NT5C3A, NT5E, NT5M, OCRL, PDP1, PDP2, PDXP, PFKFB1, PFKFB2, PFKFB4, PGAM1, PGAM2, PGAM4, PGAM5, PGP, PHLPP1, PHLPP2, PHOSPHO1, PHOSPHO2, PLPP1, PLPP2, PLPP3, PLPP4, PLPP5, PLPP6
3. PLPPR2, PLPPR3, PLPPR4, PMM1, PNKP, PPM1A, PPM1B, PPM1D, PPM1E, PPM1F, PPM1G, PPM1H, PPM1K, PPM1L, PPM1M, PPP1CA, PPP1CB, PPP1CC, PPP2CA, PPP2CB, PPP3CA, PPP3CB, PPP4C, PPP5C, PPP6C, PSPH, PTEN, PTP4A3, PTPMT1, PTPN1, PTPN11, PTPN12, PTPN13, PTPN14, PTPN18, PTPN2, PTPN22, PTPN23, PTPN3, PTPN4, PTPN5, PTPN6, PTPN7, PTPN9, PTPRA, PTPRB, PTPRC, PTPRD, PTPRE, PTPRF
4. PTPRG, PTPRH, PTPRJ, PTPRK, PTPRM, PTPRN2, PTPRO, PTPRQ, PTPRR, PTPRS, PTPRT, PTPRU, PTPRZ1, PUDP, PXYLP1, RNGTT, RPAP2, SACM1L, SCP2, SCPEP1, SGPP1, SGPP2, SSH1, SSH2, SSH3, SSU72, SYCP1, SYCP3, SYNJ1, SYNJ2, TIGAR, TNS2, TPTE2, UBASH3A, UBASH3B